Possible Homo sapiens genes, matched automatically to the figure's text: NR0B1, MPZ, PMP22, PWAR6, KIF11, MED28, CLCN2, AKT1, SOD3, SOD1, SOD2

Caption: The proposed mechanisms by which baicalein mitigates the effects of DSS-induced damage in C. elegans. Upon DSS treatment, nematodes experience increased ROS and MDA levels, leading to oxidative stress and compromised intestinal permeability. Baicalein intervention appears to counteract these effects by enhancing several physiological parameters, including lifespan, body length, body width, head swings, and body bends, while decreasing lipofuscin accumulation, a marker of aging. In terms of oxidative damage, baicalein treatment enhances SOD activity, leading to reduced ROS levels, which subsequently lowers MDA formation, an indicator of lipid peroxidation. Additionally, baicalein improves intestinal permeability by modulating the expression of gene associated with barrier function. Mechanistically, the insulin/IGF-1 signaling pathway (IIS) and the MAPK pathway are involved in the regulation of baicalin oxidative stress and antioxidant capacity. This multi-pathway approach underscores baicalein’s potential as a therapeutic compound in enhancing health span and reducing oxidative stress under DSS-induced conditions
Paper: Baicalein from Scutellaria baicalensis mitigates oxidative stress through the IIS pathway in a C. elegans model of ulcerative colitis. Wei Wang, et al. Front Pharmacol. 2025;16(NA). PMC12241015, F12
Pathway figure: Proposed mechanisms by which baicalein mitigates the effects of DSS-induced damage in C
